Pathway: peptidoglycan biosynthesis
Organism: Acinetobacter baylyi (strain ATCC 33305 / BD413 / ADP1)

Class: Cell wall biogenesis

Member: D-alanine--D-alanine ligase, gene ddl (ACIAD3515), UniProt Q6F705, EC 6.3.2.4
  2 D-alanine + ATP = D-alanyl-D-alanine + ADP + phosphate + H(+) [RHEA:11224]
  Cofactors: Mg(2+), Mn(2+)
  Location: Cytoplasm
  Function: Cell wall formation.
  Evidence for the pathway: by sequence model
Member: Probable peptidoglycan glycosyltransferase FtsW, gene ftsW (ACIAD0271), UniProt Q6FFC1, EC 2.4.99.28
  [GlcNAc-(1->4)-Mur2Ac(oyl-L-Ala-gamma-D-Glu-L-Lys-D-Ala-D-Ala)](n)-di-trans,octa-cis-undecaprenyl diphosphate + beta-D-GlcNAc-(1->4)-Mur2Ac(oyl-L-Ala-gamma-D-Glu-L-Lys-D-Ala-D-Ala)-di-trans,octa-cis-undecaprenyl diphosphate = [GlcNAc-(1->4)-Mur2Ac(oyl-L-Ala-gamma-D-Glu-L-Lys-D-Ala-D-Ala)](n+1)-di-trans,octa-cis-undecaprenyl diphosphate + di-trans,octa-cis-undecaprenyl diphosphate + H(+) [RHEA:23708]
  Location: Cell inner membrane; Multi-pass membrane protein
  Function: Peptidoglycan polymerase that is essential for cell division.
  Evidence for the pathway: by sequence model
Member: Phospho-N-acetylmuramoyl-pentapeptide-transferase, gene mraY (ACIAD3363), UniProt Q6F7D6, EC 2.7.8.13
  UDP-N-acetyl-alpha-D-muramoyl-L-alanyl-gamma-D-glutamyl-meso-2,6-diaminopimeloyl-D-alanyl-D-alanine + di-trans,octa-cis-undecaprenyl phosphate = di-trans,octa-cis-undecaprenyl diphospho-N-acetyl-alpha-D-muramoyl-L-alanyl-D-glutamyl-meso-2,6-diaminopimeloyl-D-alanyl-D-alanine + UMP [RHEA:28386]
  Cofactors: Mg(2+)
  Location: Cell inner membrane; Multi-pass membrane protein
  Function: Catalyzes the initial step of the lipid cycle reactions in the biosynthesis of the cell wall peptidoglycan: transfers peptidoglycan precursor phospho-MurNAc-pentapeptide from UDP-MurNAc-pentapeptide onto the lipid carrier undecaprenyl phosphate, yielding undecaprenyl-pyrophosphoryl-MurNAc-pentapeptide, known as lipid I.
  Evidence for the pathway: by sequence model
Member: Biosynthetic peptidoglycan transglycosylase, gene mtgA (ACIAD1061), UniProt O24849, EC 2.4.99.28
  [GlcNAc-(1->4)-Mur2Ac(oyl-L-Ala-gamma-D-Glu-L-Lys-D-Ala-D-Ala)](n)-di-trans,octa-cis-undecaprenyl diphosphate + beta-D-GlcNAc-(1->4)-Mur2Ac(oyl-L-Ala-gamma-D-Glu-L-Lys-D-Ala-D-Ala)-di-trans,octa-cis-undecaprenyl diphosphate = [GlcNAc-(1->4)-Mur2Ac(oyl-L-Ala-gamma-D-Glu-L-Lys-D-Ala-D-Ala)](n+1)-di-trans,octa-cis-undecaprenyl diphosphate + di-trans,octa-cis-undecaprenyl diphosphate + H(+) [RHEA:23708]
  Location: Cell inner membrane; Single-pass membrane protein
  Function: Peptidoglycan polymerase that catalyzes glycan chain elongation from lipid-linked precursors.
  Evidence for the pathway: by sequence model
Member: UDP-N-acetylglucosamine 1-carboxyvinyltransferase, gene murA (ACIAD0660), UniProt Q6FED0, EC 2.5.1.7
  phosphoenolpyruvate + UDP-N-acetyl-alpha-D-glucosamine = UDP-N-acetyl-3-O-(1-carboxyvinyl)-alpha-D-glucosamine + phosphate [RHEA:18681]
  Location: Cytoplasm
  Evidence for the pathway: by sequence model
Member: UDP-N-acetylenolpyruvoylglucosamine reductase, gene murB (ACIAD1945), UniProt Q6FAZ1, EC 1.3.1.98
  UDP-N-acetyl-alpha-D-muramate + NADP(+) = UDP-N-acetyl-3-O-(1-carboxyvinyl)-alpha-D-glucosamine + NADPH + H(+) [RHEA:12248]
  Cofactors: FAD
  Location: Cytoplasm
  Function: Cell wall formation.
  Evidence for the pathway: by sequence model
Member: UDP-N-acetylmuramate--L-alanine ligase, gene murC (ACIAD3516), UniProt Q6F704, EC 6.3.2.8
  UDP-N-acetyl-alpha-D-muramate + L-alanine + ATP = UDP-N-acetyl-alpha-D-muramoyl-L-alanine + ADP + phosphate + H(+) [RHEA:23372]
  Location: Cytoplasm
  Evidence for the pathway: by sequence model
Member: UDP-N-acetylmuramoylalanine--D-glutamate ligase, gene murD (ACIAD0270), UniProt Q6FFC2, EC 6.3.2.9
  UDP-N-acetyl-alpha-D-muramoyl-L-alanine + D-glutamate + ATP = UDP-N-acetyl-alpha-D-muramoyl-L-alanyl-D-glutamate + ADP + phosphate + H(+) [RHEA:16429]
  Location: Cytoplasm
  Evidence for the pathway: by sequence model
Member: UDP-N-acetylglucosamine--N-acetylmuramyl-(pentapeptide) pyrophosphoryl-undecaprenol N-acetylglucosamine transferase, gene murG (ACIAD3517), UniProt Q6F703, EC 2.4.1.227
  di-trans,octa-cis-undecaprenyl diphospho-N-acetyl-alpha-D-muramoyl-L-alanyl-D-glutamyl-meso-2,6-diaminopimeloyl-D-alanyl-D-alanine + UDP-N-acetyl-alpha-D-glucosamine = di-trans,octa-cis-undecaprenyl diphospho-[N-acetyl-alpha-D-glucosaminyl-(1->4)]-N-acetyl-alpha-D-muramoyl-L-alanyl-D-glutamyl-meso-2,6-diaminopimeloyl-D-alanyl-D-alanine + UDP + H(+) [RHEA:31227]
  Location: Cell inner membrane; Peripheral membrane protein; Cytoplasmic side
  Function: Cell wall formation. Catalyzes the transfer of a GlcNAc subunit on undecaprenyl-pyrophosphoryl-MurNAc-pentapeptide (lipid intermediate I) to form undecaprenyl-pyrophosphoryl-MurNAc-(pentapeptide)GlcNAc (lipid intermediate II).
  Evidence for the pathway: by sequence model
